Reaction: 5-Phosphopolynucleotides (MNXM488486) + H2O (WATER) = a generic polynucleotide substrate (MNXM95609) + phosphate (MNXM9)
Not balanced or not checked.
Compounds:
- 5-Phosphopolynucleotides (MNXM488486; seedM:cpd22161), C5H6O9P2*3, charge -3, SMILES [*]OP(=O)([O-])O[C@H]1[C@@H]([*])[C@H]([*])O[C@@H]1COP(=O)([O-])[O-]
- H2O (WATER; mnx:WATER), H2O, charge 0, SMILES [H]O[H]
- a generic polynucleotide substrate (MNXM95609; metacycM:Polynucleotide-Holder)
- phosphate (MNXM9; chebi:43474), HO4P, charge -2, SMILES [H]OP(=O)([O-])[O-]

The same reaction in each source database:
- ModelSEED: H2O + 5-Phosphopolynucleotides = Phosphate + Polynucleotide-Holder

Names: polynucleotide 5'-phosphohydrolase; 5'-polynucleotidase; POLYNUCLEOTIDE-5-PHOSPHATASE-RXN.c; polynucleotide 5'-phosphatase; POLYNUCLEOTIDE-5-PHOSPHATASE-RXN.n
EC numbers: 3.1.3.33 (polynucleotide 5'-phosphatase)
Source identifiers: ModelSEED rxn20603, ModelSEED rxn38265
MetaNetX MNXR175655
